Pathway: LPS lipid A biosynthesis
Organism: Salmonella newport (strain SL254)

Class: Bacterial outer membrane biogenesis

Member: Bifunctional protein GlmU, gene glmU (SNSL254_A4143), UniProt B4SYC8, EC 2.7.7.23, 2.3.1.157
  alpha-D-glucosamine 1-phosphate + acetyl-CoA = N-acetyl-alpha-D-glucosamine 1-phosphate + CoA + H(+) [RHEA:13725]
  N-acetyl-alpha-D-glucosamine 1-phosphate + UTP + H(+) = UDP-N-acetyl-alpha-D-glucosamine + diphosphate [RHEA:13509]
  Cofactors: Mg(2+)
  Location: Cytoplasm
  Evidence for the pathway: by sequence model
